Reaction catalysed:
- cytidine(2870) in 25S rRNA + S-adenosyl-L-methionine = 5-methylcytidine(2870) in 25S rRNA + S-adenosyl-L-homocysteine + H(+)
Rhea reactions: cytidine(2870) in 25S rRNA + S-adenosyl-L-methionine = 5-methylcytidine(2870) in 25S rRNA + S-adenosyl-L-homocysteine + H(+) (RHEA:43176)

Swiss-Prot proteins (1 in 1 organisms):
- Saccharomyces cerevisiae (strain ATCC 204508 / S288c) (Baker's yeast): NOP2 (P40991)

This is EC 2.1.1.310, 25S rRNA (cytosine(2870)-C(5))-methyltransferase.
Class: Transferases (EC 2.-.-.-) > Transferring one-carbon groups (EC 2.1.-.-) > Methyltransferases (EC 2.1.1.-)
Comments:
- The enzyme, found in eukaryotes, is specific for cytosine(2870) of the 25S ribosomal RNA.
- The numbering corresponds to the enzyme from the yeast Saccharomyces cerevisiae.
